Candidate Homo sapiens genes, from OCR of the figure and alias matching: DHPS, DHFR, MTHFR, ATIC, EMP1

Caption: Schematic of folate and one-carbon metabolic pathway. The standard pathway includes dihydropteroate synthase (DHPS), dihydrofolate synthetase (DHFS), para-aminobenzoate synthase (PabA), dihydrofolate reductase (DHFR), serine hydroxymethyltransferase (GlyA), 5,10-methylenetetrahydrofolate dehydrogenase/cyclohydrolase (FolD), 5,10-methylenetetrahydrofolate reductase (MetF/MTHFR), thymidylate synthase (ThyA), cobalamin-independent homocysteine transmethylase (MetE), cobalamin-dependent methionine synthase (MetH), phosphoribosylglycinamide formyltransferase (PurN), and AICAR transformylase/IMP cyclohydrolase (PurH). The sulfonamides sulfachloropyridazine (SCP) and sulfamethoxazole (SMX) target DHPS. Metabolized para-aminosalicylic acid (m-PAS) and trimethoprim (TMP) target DHFR.
Paper: Monomeric NADH-Oxidizing Methylenetetrahydrofolate Reductases from Mycobacterium smegmatis Lack Flavin Coenzyme. Shivjee Sah, et al. J Bacteriol. 2020 Jun;202(12):e00709-19. PMC7253612, F1
Pathway figure: Folate and one-carbon metabolic pathway
